Pathway: N-acetylmuramate degradation
Organism: Vibrio vulnificus (strain YJ016)

Class: Amino-sugar metabolism

Member: N-acetylmuramic acid 6-phosphate etherase, gene murQ (VVA1667), UniProt Q7MBS3, EC 4.2.1.126
  N-acetyl-D-muramate 6-phosphate + H2O = N-acetyl-D-glucosamine 6-phosphate + (R)-lactate [RHEA:26410]
  Evidence for the pathway: by sequence model
